# Phosphonoacetaldehyde <=> Rhizocticin D
KEGG reaction R08886

Equation:
Phosphonoacetaldehyde <=> Rhizocticin D

Compounds:
- Phosphonoacetaldehyde (C03167, C2H5O4P)
- Rhizocticin D (C17961, C17H33N6O7P)

Pathways:
- Phosphonate and phosphinate metabolism (map00440)

Comment:
- multi-step reaction
